Organism: Homo sapiens

Regulation collected from pathway and interaction resources:
- DLGAP1 (DLG-associated protein 1) activates [this gene product] [CA1, Cui2007, HINT, HPRD, KEGG, Lit-BM-17, SIGNOR, Wang; PMID 9286856, 11060025, 9024696, 9115257, 9286858, 10527873, 10844022, 22117215]
- ERBB4 (Receptor tyrosine-protein kinase erbB-4) acts on [this gene product] [BioGRID, HINT, HPRD, IntAct, Lit-BM-17, MPPI, PhosphoPoint, SPIKE; PMID 12716924, 16767099, 10725395, 17018285, 10839362, 17145710]
- FYN (Tyrosine-protein kinase Fyn) activates [this gene product] [CA1, Cui2007, HPRD, PhosphoPoint, PhosphoSite, REACH, SIGNOR, SPIKE, Sparser, Wang, iPTMnet; PMID 9892651, 12419528, 18721130, 22709448, 25720756, 16713569]
- ERBB2 (Receptor tyrosine-protein kinase erbB-2) acts on [this gene product] [CA1, Cui2007, HPRD, Lit-BM-17, NetworKIN, PhosphoPoint, SPIKE, Wang; PMID 10725395, 10839362, 11279080, 17570479, 16713569]
- NLGN1 (Neuroligin-1) activates [this gene product] [BioGRID, CA1, Cui2007, DOMINO, HINT, HPRD, Lit-BM-17, SIGNOR, SPIKE, Wang; PMID 30864948, 9278515, 11937501, 18923512]
- SYNGAP1 (Ras/Rap GTPase-activating protein SynGAP) activates [this gene product] [CA1, Cui2007, HINT, HPRD, SIGNOR, Wang; PMID 9581761, 9620694, 37207277, 26356309]
- PRKCA (Protein kinase C alpha type) acts on [this gene product] [HPRD, NetworKIN, PhosphoPoint, SPIKE; PMID 11937501, 17570479, 16713569]
- SRC (Proto-oncogene tyrosine-protein kinase Src) activates [this gene product] [CA1, Cui2007, HPRD, PhosphoSite, RLIMS-P, SIGNOR, Wang, iPTMnet; PMID 14529711, 16990796, 24981431]
- CAMK2A (Calcium/calmodulin-dependent protein kinase type II subunit alpha) acts on [this gene product] [PhosphoSite; PMID 25393018, 28692247]
- DLGAP2 (DLG-associated protein 2) activates [this gene product] [HPRD, Lit-BM-17, SIGNOR; PMID 9115257, 9286858]
- LYN (Tyrosine-protein kinase Lyn) acts on [this gene product] [CA1, Cui2007, HPRD, PhosphoPoint, Wang; PMID 14529711, 9892651]
- MAPK1 (Mitogen-activated protein kinase 1) acts on [this gene product] [REACH, RLIMS-P, Sparser, iPTMnet; PMID 14741046, 26567109]
- NLGN2 (Neuroligin-2) activates [this gene product] [HPRD, SIGNOR; PMID 9278515, 18923512]
- NLGN3 (Neuroligin-3) activates [this gene product] [HPRD, SIGNOR; PMID 9278515, 18923512]
- NLGN4X (Neuroligin-4, X-linked) activates [this gene product] [HPRD, SIGNOR; PMID 11368788, 18923512]
- YES1 (Tyrosine-protein kinase Yes) acts on [this gene product] [CA1, Cui2007, HPRD, PhosphoPoint, Wang; PMID 14529711, 9892651]
- ABL1 (Tyrosine-protein kinase ABL1) activates [this gene product] [REACH, SIGNOR, Sparser; PMID 20220006]
- ANKS1B (Ankyrin repeat and sterile alpha motif domain-containing protein 1B) activates [this gene product] [SIGNOR; PMID 26356309]
- CASK (Peripheral plasma membrane protein CASK) acts on [this gene product] [HPRD, Lit-BM-17, PhosphoPoint; PMID 12151521]
- CDK5 (Cyclin-dependent kinase 5) inhibits (majority of sources) or activates [this gene product] [KEGG, REACH, SIGNOR; PMID 28502042]
- CIT (Citron Rho-interacting kinase) acts on [this gene product] [HPRD, PhosphoPoint; PMID 9870942]
- DLGAP3 (DLG-associated protein 3) activates [this gene product] [HINT, SIGNOR; PMID 9115257]
- DLGAP4 (DLG-associated protein 4) activates [this gene product] [HINT, HPRD, SIGNOR; PMID 9115257]
- DLGAP5 (DLG-associated protein 5) activates [this gene product] [SIGNOR; PMID 9115257]
- FMR1 (Fragile X messenger ribonucleoprotein 1) activates [this gene product] [SIGNOR; PMID 32118033]
- FUS (RNA-binding protein FUS) activates [this gene product] [SIGNOR; PMID 32118033]
- GRIN1+GRIN2A complex activates [this gene product] [SIGNOR; PMID 11052931]
- GRIN1+GRIN2B complex activates [this gene product] [SIGNOR; PMID 11052931]
- GRIN1+GRIN2C complex activates [this gene product] [SIGNOR; PMID 11052931]
- GRIN1+GRIN2D complex activates [this gene product] [SIGNOR; PMID 11052931]
- IQSEC2 (IQ motif and SEC7 domain-containing protein 2) activates [this gene product] [SIGNOR; PMID 18164504]
- KIF5A (Kinesin heavy chain isoform 5A) activates [this gene product] [SIGNOR; PMID 31753031]
- KIRREL3 (Kin of IRRE-like protein 3) activates [this gene product] [SIGNOR; PMID 28381988]
- LRFN4 (Leucine-rich repeat and fibronectin type-III domain-containing protein 4) activates [this gene product] [SIGNOR; PMID 21736948]
- LRRC4 (Leucine-rich repeat-containing protein 4) activates [this gene product] [SIGNOR; PMID 19467332]
- LRRC4B (Leucine-rich repeat-containing protein 4B) activates [this gene product] [SIGNOR; PMID 19467332]
- LRRC4C (Leucine-rich repeat-containing protein 4C) activates [this gene product] [SIGNOR; PMID 19467332]
- MAP3K10 (Mitogen-activated protein kinase kinase kinase 10) activates [this gene product] [CA1, Cui2007, HPRD, PhosphoPoint; PMID 11152698]
- MAPK12 (Mitogen-activated protein kinase 12) acts on [this gene product] [HPRD, PhosphoPoint, iPTMnet; PMID 16637659]
- MAPK8 (Mitogen-activated protein kinase 8) acts on [this gene product] [REACH, Sparser, iPTMnet; PMID 24403870]
- MARK2 (Serine/threonine-protein kinase MARK2) acts on [this gene product] [PhosphoSite, iPTMnet; PMID 22807451]
- NLGN4Y (Neuroligin-4, Y-linked) activates [this gene product] [SIGNOR; PMID 18923512]
- PTCHD1 (Patched domain-containing protein 1) activates [this gene product] [SIGNOR; PMID 29118110]
- PTK2B (Protein-tyrosine kinase 2-beta) acts on [this gene product] [HPRD, PhosphoPoint; PMID 12576483]
- UBE3A (Ubiquitin-protein ligase E3A) inhibits [this gene product] [SIGNOR; PMID 17121805]
- ZDHHC2 (Palmitoyltransferase ZDHHC2) activates [this gene product] [SIGNOR; PMID 23836932]
- Signalling regulators without a cited paper, each activates [this gene product]: MAP3K13 [Wang]
- Signalling regulators without a cited paper, each acts on [this gene product]: MAPK13 [iPTMnet]
- LMO4 (LIM domain transcription factor LMO4) represses transcription of [this gene product] [TRRUST; PMID 18424056]
- Phosphorylation at Thr19 by CDK5 [REACH, SIGNOR; PMID 28502042]
- Phosphorylation at Ser25 by CDK5 [REACH, SIGNOR; PMID 28502042]
- Phosphorylation at Ser35 by CDK5 [REACH, SIGNOR; PMID 28502042]
- Phosphorylation at Ser73 by CAMK2A [PhosphoSite]
- Phosphorylation at Tyr523 by FYN [PhosphoSite, REACH, SIGNOR, Sparser; PMID 18721130, 25720756]; SRC [PhosphoSite, RLIMS-P, SIGNOR; PMID 24981431]
- Phosphorylation at Tyr533 by ABL1 [REACH, SIGNOR, Sparser; PMID 20220006]
- Phosphorylation at Ser561 by MARK2 [PhosphoSite]
- Phosphorylation at Tyr566 by FYN [PhosphoSite]; SRC [PhosphoSite]
- Binding partners, no direction known: ACTN2 [HINT, HPRD, SPIKE, Wang; PMID 12435606, 16713569]; ACTN3 [CA1, Cui2007, Wang; PMID 9009191]; ADGRB1 [HPRD, LMPID; PMID 11937501, 23782696]; ADRB1 [HINT, HPRD, Lit-BM-17; PMID 10995758, 16316992, 11526121]; AKAP5 [CA1, Cui2007, HPRD, Wang; PMID 10939335]; APC [CancerCellMap, LMPID, Wang; PMID 12067714, 11029657]; BEGAIN [HINT, HPRD; PMID 9756850]; CACNA1C [CA1, Cui2007, Wang; PMID 12850569]; CACNG2 [BioGRID, HINT, HPRD; PMID 11805122, 12359873]; CRIPT [CA1, Cui2007, DIP, DOMINO, HINT, HPRD, IntAct, Lit-BM-17, SPIKE, Wang; PMID 10570482, 9581762, 20018661, 11937501, 11744724, 26941280]; DLG2 [CA1, Cui2007, HPRD, Wang; PMID 8755482, 9182804]; DLG3 [HPRD, Lit-BM-17; PMID 10026200]; [this gene product] [HINT, HPRD; PMID 10995758, 11937501, 20227506, 22343531, 30988255, 9182804]; DYNLL1 [HPRD, SPIKE; PMID 14760703, 16713569]; ERBIN [CA1, Cui2007, HPRD, Wang; PMID 11279080]; FZD1 [HPRD, SPIKE; PMID 12067714]; FZD2 [Cui2007, HPRD, SPIKE, Wang; PMID 12067714]; FZD4 [Cui2007, HPRD, SPIKE, Wang; PMID 12067714]; FZD7 [Cui2007, HPRD, Lit-BM-17, SPIKE, Wang; PMID 12067714]; GRIK1 [CA1, Cui2007, HPRD, Wang; PMID 12597860]; GRIK2 [HINT, HPRD; PMID 11744724, 12597860, 9808460, 11276111]; GRIN2C [DOMINO, HINT, HPRD, LMPID, Lit-BM-17, SPIKE; PMID 11937501, 7569905, 10336672]; GRIN2D [DOMINO, HINT, HPRD, LMPID, SPIKE; PMID 11937501, 7569905, 10336672]; GRIN3A [HPRD, KEGG; PMID 7569905]; HGS [HPRD, Lit-BM-17, SPIKE; PMID 12151521, 16713569]; HTT [HPRD, KEGG, SPIKE; PMID 11319238, 16713569]; KCNA1 [DOMINO, HINT, HPRD, LMPID, Lit-BM-17, SPIKE; PMID 11937501, 12435606, 7477295, 8938729]; KCNA2 [CA1, Cui2007, HINT, HPRD, LMPID, Lit-BM-17, SPIKE, Wang; PMID 7477295, 12435606, 8938729]; KCNA3 [BioGRID, HINT, HPRD, LMPID; PMID 17854350, 21726550, 12435606, 8938729]; KCNA4 [DOMINO, HINT, HPRD, LMPID, Lit-BM-17, SPIKE; PMID 11937501, 11723117, 11744724, 12435606, 7477295, 8601796, 8938729, 9581762, 11997254]
- Binding partners, no direction known: KCNA5 [HPRD, Lit-BM-17; PMID 12435606, 12860415, 16466689]; KCND1 [CA1, Cui2007, Wang; PMID 11723117]; KCNJ2 [CA1, HINT, HPRD, LMPID, Wang; PMID 8893032, 10627592, 32652058]; KCNJ4 [CA1, Cui2007, HPRD, LMPID, Wang; PMID 8893032, 10627592]; KIF13B [HPRD, SPIKE; PMID 10859302, 17145710]; KIF1B [HPRD, Lit-BM-17, SPIKE; PMID 12097473, 17145710]; LRP1 [HINT, HPRD, Lit-BM-17; PMID 10827173, 17360663]; LRP2 [HINT, HPRD, Lit-BM-17, SPIKE; PMID 10827173, 12713445, 16713569]; LRRC1 [HPRD, InnateDB; PMID 11440998]; PLSCR1 [Cui2007, Wang]; SEMA4C [HINT, HPRD, Lit-BM-17; PMID 11134026, 15978582]; SIPA1 [CA1, Cui2007, Wang; PMID 12059963]; SIPA1L1 [HINT, HPRD; PMID 11502259, 28973854]; SPRR2A [Lit-BM-17, SPIKE; PMID 18155796]

Intercellular roles and location: intracellular, plasma membrane
SIGNOR pathways: Glutamatergic synapse

Target: DLG4
Identifier: P78352
Protein name: MAGUK scaffold protein DLG4